MNXR201408: ATP:NAD+ 3'-phosphotransferase

Reaction: 3'-NADP(+) + H(+) + ADP = ATP + NAD(+)
Mass and charge balanced.
Compounds:
- 3'-NADP(+) (MNXM1376336; chebi:189004), C21H25N7O17P3, charge -3, SMILES NC(=O)C1=CC=C[N+]([C@@H]2O[C@H](COP(=O)([O-])OP(=O)([O-])OC[C@H]3O[C@@H](N4C=NC5=C4N=CN=C5N)[C@H](O)[C@@H]3OP(=O)([O-])[O-])[C@@H](O)[C@H]2O)=C1
- H(+) (MNXM1; mnx:PROTON), H, charge 1, SMILES [H+]
- ADP (MNXM40333; chebi:456216), C10H12N5O10P2, charge -3, SMILES NC1=NC=NC2=C1N=CN2[C@@H]1O[C@H](COP(=O)([O-])OP(=O)([O-])[O-])[C@@H](O)[C@H]1O
- ATP (MNXM3; chebi:30616), C10H12N5O13P3, charge -4, SMILES NC1=NC=NC2=C1N=CN2[C@@H]1O[C@H](COP(=O)([O-])OP(=O)([O-])OP(=O)([O-])[O-])[C@@H](O)[C@H]1O
- NAD(+) (MNXM8; chebi:57540), C21H26N7O14P2, charge -1, SMILES NC(=O)C1=CC=C[N+]([C@@H]2O[C@H](COP(=O)([O-])OP(=O)([O-])OC[C@H]3O[C@@H](N4C=NC5=C4N=CN=C5N)[C@H](O)[C@@H]3O)[C@@H](O)[C@H]2O)=C1
EC numbers: 2.7.1.236 (NAD(+) 3'-kinase)

The same reaction in each source database:
- KEGG R12980 (ATP:NAD+ 3'-phosphotransferase): ATP + NAD+ <=> ADP + 3'-NADP+
- MetaCyc RXN-22703: ATP + NAD+ => ADP + 3'-NADP+ + H+
- Rhea 70191: NAD(+) + ATP = 3'-NADP(+) + ADP + H(+)
